BioModels BIOMD0000000861: Bachmann2011 - Division of labor by dual feedback regulators controls JAK2/STAT5 signaling over broad ligand range

Organism: Mus musculus
Publication: PMID 21772264
Annotated as: GO:0038162, NCIT:C17557, GO:0097678

This is a dynamic pathway model examining the roles of of the two transcriptional negative feedback regulators of the suppressor of cytokine signaling (SOCS) family, CIS and SOCS3, in JAK/STAT5 signaling, within the context of primary erythroid progenitor cells.

Compartments: cyt (size 0.4) GO:0005829; nuc (size 0.275) GO:0005634

Species
- EpoRJAK2: in cyt; initial 3.97622; PR:000007142; PR:000009197
- EpoRpJAK2: in cyt; initial 0; PR:000009197; PR:000007142
- p1EpoRpJAK2: in cyt; initial 0; PR:000007142; PR:000009197
- p2EpoRpJAK2: in cyt; initial 0; PR:000009197; PR:000007142
- p12EpoRpJAK2: in cyt; initial 0; PR:000007142; PR:000009197
- EpoRJAK2_CIS: in cyt; initial 0; PR:000007142; PR:000009197
- SHP1: in cyt; initial 26.7251; PR:000013461
- SHP1Act: in cyt; initial 0; PR:000013461; NCIT:C64382
- STAT5: in cyt; initial 79.7535; NCIT:C28668
- pSTAT5: in cyt; initial 0; NCIT:C28668
- npSTAT5: in nuc; initial 0; NCIT:C28668; GO:0005634
- CISnRNA1: in nuc; initial 0; UniProt Q9NSE2 CISH; CHEBI:33697
- CISnRNA2: in nuc; initial 0; UniProt Q9NSE2 CISH; CHEBI:33697
- CISnRNA3: in nuc; initial 0; UniProt Q9NSE2 CISH; CHEBI:33697
- CISnRNA4: in nuc; initial 0; UniProt Q9NSE2 CISH; CHEBI:33697
- CISnRNA5: in nuc; initial 0; UniProt Q9NSE2 CISH; CHEBI:33697
- CISRNA: in cyt; initial 0; UniProt Q9NSE2 CISH; CHEBI:33697
- CIS: in cyt; initial 0; UniProt Q9NSE2 CISH
- SOCS3nRNA1: in nuc; initial 0; NCIT:C97975; CHEBI:33697
- SOCS3nRNA2: in nuc; initial 0; NCIT:C97975; CHEBI:33697
- SOCS3nRNA3: in nuc; initial 0; NCIT:C97975; CHEBI:33697
- SOCS3nRNA4: in nuc; initial 0; NCIT:C97975; CHEBI:33697
- SOCS3nRNA5: in nuc; initial 0; NCIT:C97975; CHEBI:33697
- SOCS3RNA: in cyt; initial 0; CHEBI:33697
- SOCS3: in cyt; initial 0; NCIT:C97975
- Epo: in cyt; initial 1.24997e-07; PR:000007141

Reactions
1. reaction_1: EpoRJAK2 => EpoRpJAK2
   modifiers: Epo (raises the rate), SOCS3 (lowers the rate)
   rate = cyt * Function_for_reaction_1(Epo, EpoRJAK2, JAK2ActEpo, SOCS3, SOCS3Eqc, SOCS3Inh)
   GO:0016310
2. reaction_2: EpoRpJAK2 => EpoRJAK2
   modifier: SHP1Act (raises the rate)
   rate = cyt * Function_for_reaction_2(EpoRpJAK2, JAK2EpoRDeaSHP1, SHP1Act, init_SHP1)
3. reaction_3: EpoRpJAK2 => p1EpoRpJAK2
   modifier: SOCS3 (lowers the rate)
   rate = cyt * Function_for_reaction_3(EpoRActJAK2, EpoRpJAK2, SOCS3, SOCS3Eqc, SOCS3Inh)
   GO:0016310
4. reaction_4: EpoRpJAK2 => p2EpoRpJAK2
   modifiers: EpoRJAK2_CIS (lowers the rate), SOCS3 (lowers the rate)
   rate = cyt * Function_for_reaction_4(EpoRActJAK2, EpoRCISInh, EpoRJAK2_CIS, EpoRpJAK2, SOCS3, SOCS3Eqc, SOCS3Inh)
   GO:0016310
5. reaction_5: p1EpoRpJAK2 => p12EpoRpJAK2
   modifiers: EpoRJAK2_CIS (lowers the rate), SOCS3 (lowers the rate)
   rate = cyt * Function_for_reaction_5(EpoRActJAK2, EpoRCISInh, EpoRJAK2_CIS, SOCS3, SOCS3Eqc, SOCS3Inh, p1EpoRpJAK2)
   GO:0016310
6. reaction_6: p2EpoRpJAK2 => p12EpoRpJAK2
   modifier: SOCS3 (lowers the rate)
   rate = cyt * Function_for_reaction_6(EpoRActJAK2, SOCS3, SOCS3Eqc, SOCS3Inh, p2EpoRpJAK2)
   GO:0016310
7. reaction_7: p1EpoRpJAK2 => EpoRJAK2
   modifier: SHP1Act (raises the rate)
   rate = cyt * Function_for_reaction_7(JAK2EpoRDeaSHP1, SHP1Act, init_SHP1, p1EpoRpJAK2)
8. reaction_8: p2EpoRpJAK2 => EpoRJAK2
   modifier: SHP1Act (raises the rate)
   rate = cyt * Function_for_reaction_8(JAK2EpoRDeaSHP1, SHP1Act, init_SHP1, p2EpoRpJAK2)
9. reaction_9: p12EpoRpJAK2 => EpoRJAK2
   modifier: SHP1Act (raises the rate)
   rate = cyt * Function_for_reaction_9(JAK2EpoRDeaSHP1, SHP1Act, init_SHP1, p12EpoRpJAK2)
10. reaction_10: EpoRJAK2_CIS => (nothing)
   modifiers: p12EpoRpJAK2 (raises the rate), p1EpoRpJAK2 (raises the rate)
   rate = cyt * Function_for_reaction_10(EpoRCISRemove, EpoRJAK2_CIS, init_EpoRJAK2, p12EpoRpJAK2, p1EpoRpJAK2)
11. reaction_11: SHP1 => SHP1Act
   modifiers: EpoRpJAK2 (raises the rate), p12EpoRpJAK2 (raises the rate), p1EpoRpJAK2 (raises the rate), p2EpoRpJAK2 (raises the rate)
   rate = cyt * Function_for_reaction_11(EpoRpJAK2, SHP1, SHP1ActEpoR, init_EpoRJAK2, p12EpoRpJAK2, p1EpoRpJAK2, p2EpoRpJAK2)
12. reaction_12: SHP1Act => SHP1
   rate = cyt * SHP1Dea * SHP1Act
   GO:0016310
13. reaction_13: STAT5 => pSTAT5
   modifiers: EpoRpJAK2 (raises the rate), SOCS3 (lowers the rate), p12EpoRpJAK2 (raises the rate), p1EpoRpJAK2 (raises the rate), p2EpoRpJAK2 (raises the rate)
   rate = cyt * Function_for_reaction_13(EpoRpJAK2, SOCS3, SOCS3Eqc, SOCS3Inh, STAT5, STAT5ActJAK2, init_EpoRJAK2, p12EpoRpJAK2, p1EpoRpJAK2, p2EpoRpJAK2)
   GO:0016310
14. reaction_14: STAT5 => pSTAT5
   modifiers: CIS (lowers the rate), SOCS3 (lowers the rate), p12EpoRpJAK2 (raises the rate), p1EpoRpJAK2 (raises the rate)
   rate = cyt * Function_for_reaction_14(CIS, CISEqc, CISInh, SOCS3, SOCS3Eqc, SOCS3Inh, STAT5, STAT5ActEpoR, init_EpoRJAK2, p12EpoRpJAK2, p1EpoRpJAK2)
   GO:0016310
15. reaction_15: pSTAT5 => npSTAT5
   rate = Function_for_reaction_15(STAT5Imp, cyt, pSTAT5)
   NCIT:C28506
16. reaction_16: npSTAT5 => STAT5
   rate = Function_for_reaction_16(STAT5Exp, npSTAT5, nuc)
17. reaction_17: (nothing) => CISnRNA1
   modifier: npSTAT5 (raises the rate)
   rate = nuc * Function_for_reaction_17(ActD, CISRNAEqc, CISRNATurn, init_STAT5, npSTAT5, nuc)
18. reaction_18: CISnRNA1 => CISnRNA2
   rate = nuc * CISRNADelay * CISnRNA1
   NCIT:C17019
19. reaction_19: CISnRNA2 => CISnRNA3
   rate = nuc * CISRNADelay * CISnRNA2
   NCIT:C17019
20. reaction_20: CISnRNA3 => CISnRNA4
   rate = nuc * CISRNADelay * CISnRNA3
   NCIT:C17019
21. reaction_21: CISnRNA4 => CISnRNA5
   rate = nuc * CISRNADelay * CISnRNA4
   NCIT:C17019
22. reaction_22: CISnRNA5 => CISRNA
   rate = Function_for_reaction_22(CISRNADelay, CISnRNA5, nuc)
   NCIT:C17019
23. reaction_23: CISRNA => (nothing)
   rate = cyt * CISRNATurn * CISRNA
24. reaction_24: (nothing) => CIS
   modifier: CISRNA (raises the rate)
   rate = cyt * Function_for_reaction_24(CISEqc, CISRNA, CISRNAEqc, CISTurn)
25. reaction_25: CIS => (nothing)
   rate = cyt * CISTurn * CIS
26. reaction_26: (nothing) => CIS
   rate = cyt * Function_for_reaction_26(CISEqc, CISEqcOE, CISTurn, CISoe, cyt)
   NCIT:C25513
27. reaction_27: (nothing) => SOCS3nRNA1
   modifier: npSTAT5 (raises the rate)
   rate = nuc * Function_for_reaction_27(ActD, SOCS3RNAEqc, SOCS3RNATurn, init_STAT5, npSTAT5, nuc)
28. reaction_28: SOCS3nRNA1 => SOCS3nRNA2
   rate = nuc * SOCS3RNADelay * SOCS3nRNA1
   NCIT:C17019
29. reaction_29: SOCS3nRNA2 => SOCS3nRNA3
   rate = nuc * SOCS3RNADelay * SOCS3nRNA2
   NCIT:C17019
30. reaction_30: SOCS3nRNA3 => SOCS3nRNA4
   rate = nuc * SOCS3RNADelay * SOCS3nRNA3
   NCIT:C17019
31. reaction_31: SOCS3nRNA4 => SOCS3nRNA5
   rate = nuc * SOCS3RNADelay * SOCS3nRNA4
   NCIT:C17019
32. reaction_32: SOCS3nRNA5 => SOCS3RNA
   rate = Function_for_reaction_32(SOCS3RNADelay, SOCS3nRNA5, nuc)
   NCIT:C17019
33. reaction_33: SOCS3RNA => (nothing)
   rate = cyt * SOCS3RNATurn * SOCS3RNA
34. reaction_34: (nothing) => SOCS3
   modifier: SOCS3RNA (raises the rate)
   rate = cyt * Function_for_reaction_34(SOCS3Eqc, SOCS3RNA, SOCS3RNAEqc, SOCS3Turn)
   NCIT:C25513
35. reaction_35: SOCS3 => (nothing)
   rate = cyt * SOCS3Turn * SOCS3
36. reaction_36: (nothing) => SOCS3
   rate = cyt * Function_for_reaction_36(SOCS3Eqc, SOCS3EqcOE, SOCS3Turn, SOCS3oe, cyt)
   NCIT:C25513

Functions
- Function_for_reaction_4(EpoRActJAK2, EpoRCISInh, EpoRJAK2_CIS, EpoRpJAK2, SOCS3, SOCS3Eqc, SOCS3Inh) = 3 * EpoRActJAK2 * EpoRpJAK2 / ((SOCS3Inh * SOCS3 / SOCS3Eqc + 1) * (EpoRCISInh * EpoRJAK2_CIS + 1))
- Function_for_reaction_8(JAK2EpoRDeaSHP1, SHP1Act, init_SHP1, p2EpoRpJAK2) = JAK2EpoRDeaSHP1 * SHP1Act * p2EpoRpJAK2 / init_SHP1
- Function_for_reaction_3(EpoRActJAK2, EpoRpJAK2, SOCS3, SOCS3Eqc, SOCS3Inh) = EpoRActJAK2 * EpoRpJAK2 / (SOCS3Inh * SOCS3 / SOCS3Eqc + 1)
- Function_for_reaction_5(EpoRActJAK2, EpoRCISInh, EpoRJAK2_CIS, SOCS3, SOCS3Eqc, SOCS3Inh, p1EpoRpJAK2) = 3 * EpoRActJAK2 * p1EpoRpJAK2 / ((SOCS3Inh * SOCS3 / SOCS3Eqc + 1) * (EpoRCISInh * EpoRJAK2_CIS + 1))
- Function_for_reaction_6(EpoRActJAK2, SOCS3, SOCS3Eqc, SOCS3Inh, p2EpoRpJAK2) = EpoRActJAK2 * p2EpoRpJAK2 / (SOCS3Inh * SOCS3 / SOCS3Eqc + 1)
- Function_for_reaction_9(JAK2EpoRDeaSHP1, SHP1Act, init_SHP1, p12EpoRpJAK2) = JAK2EpoRDeaSHP1 * SHP1Act * p12EpoRpJAK2 / init_SHP1
- Function_for_reaction_10(EpoRCISRemove, EpoRJAK2_CIS, init_EpoRJAK2, p12EpoRpJAK2, p1EpoRpJAK2) = EpoRCISRemove * EpoRJAK2_CIS * (p12EpoRpJAK2 + p1EpoRpJAK2) / init_EpoRJAK2
- Function_for_reaction_11(EpoRpJAK2, SHP1, SHP1ActEpoR, init_EpoRJAK2, p12EpoRpJAK2, p1EpoRpJAK2, p2EpoRpJAK2) = SHP1ActEpoR * SHP1 * (EpoRpJAK2 + p12EpoRpJAK2 + p1EpoRpJAK2 + p2EpoRpJAK2) / init_EpoRJAK2
- Function_for_reaction_13(EpoRpJAK2, SOCS3, SOCS3Eqc, SOCS3Inh, STAT5, STAT5ActJAK2, init_EpoRJAK2, p12EpoRpJAK2, p1EpoRpJAK2, p2EpoRpJAK2) = STAT5ActJAK2 * STAT5 * (EpoRpJAK2 + p12EpoRpJAK2 + p1EpoRpJAK2 + p2EpoRpJAK2) / (init_EpoRJAK2 * (SOCS3Inh * SOCS3 / SOCS3Eqc + 1))
- Function_for_reaction_1(Epo, EpoRJAK2, JAK2ActEpo, SOCS3, SOCS3Eqc, SOCS3Inh) = JAK2ActEpo * Epo * EpoRJAK2 / (SOCS3Inh * SOCS3 / SOCS3Eqc + 1)
- Function_for_reaction_2(EpoRpJAK2, JAK2EpoRDeaSHP1, SHP1Act, init_SHP1) = JAK2EpoRDeaSHP1 * SHP1Act * EpoRpJAK2 / init_SHP1
- Function_for_reaction_7(JAK2EpoRDeaSHP1, SHP1Act, init_SHP1, p1EpoRpJAK2) = JAK2EpoRDeaSHP1 * SHP1Act * p1EpoRpJAK2 / init_SHP1
- Function_for_reaction_36(SOCS3Eqc, SOCS3EqcOE, SOCS3Turn, SOCS3oe, cyt) = SOCS3oe * SOCS3Eqc * SOCS3Turn * SOCS3EqcOE / cyt
- Function_for_reaction_34(SOCS3Eqc, SOCS3RNA, SOCS3RNAEqc, SOCS3Turn) = SOCS3Eqc * SOCS3Turn * SOCS3RNA / SOCS3RNAEqc
- Function_for_reaction_14(CIS, CISEqc, CISInh, SOCS3, SOCS3Eqc, SOCS3Inh, STAT5, STAT5ActEpoR, init_EpoRJAK2, p12EpoRpJAK2, p1EpoRpJAK2) = STAT5ActEpoR * STAT5 * (p12EpoRpJAK2 + p1EpoRpJAK2)^2 / (init_EpoRJAK2^2 * (CISInh * CIS / CISEqc + 1) * (SOCS3Inh * SOCS3 / SOCS3Eqc + 1))
- Function_for_reaction_16(STAT5Exp, npSTAT5, nuc) = STAT5Exp * npSTAT5 * nuc
- Function_for_reaction_17(ActD, CISRNAEqc, CISRNATurn, init_STAT5, npSTAT5, nuc) = (-CISRNAEqc * CISRNATurn * npSTAT5 * (ActD - 1) / init_STAT5 * nuc) / nuc
- Function_for_reaction_27(ActD, SOCS3RNAEqc, SOCS3RNATurn, init_STAT5, npSTAT5, nuc) = (-SOCS3RNAEqc * SOCS3RNATurn * npSTAT5 * (ActD - 1) / init_STAT5 * nuc) / nuc
- Function_for_reaction_32(SOCS3RNADelay, SOCS3nRNA5, nuc) = SOCS3RNADelay * SOCS3nRNA5 * nuc
- Function_for_reaction_24(CISEqc, CISRNA, CISRNAEqc, CISTurn) = CISEqc * CISTurn * CISRNA / CISRNAEqc
- Function_for_reaction_15(STAT5Imp, cyt, pSTAT5) = STAT5Imp * pSTAT5 * cyt
- Function_for_reaction_22(CISRNADelay, CISnRNA5, nuc) = CISRNADelay * CISnRNA5 * nuc
- Function_for_reaction_26(CISEqc, CISEqcOE, CISTurn, CISoe, cyt) = CISoe * CISEqc * CISTurn * CISEqcOE / cyt

Parameters
ActD = 0; CISEqc = 432.871; CISEqcOE = 0.530261; CISInh = 7.84653e+08; CISRNADelay = 0.144775; CISRNAEqc = 1; CISRNATurn = 1000; CISTurn = 0.00839842; CISoe = 0; EpoRActJAK2 = 0.267308; EpoRCISInh = 1e+06; EpoRCISRemove = 5.42932
JAK2ActEpo = 633253; JAK2EpoRDeaSHP1 = 142.722; SHP1ActEpoR = 0.001; SHP1Dea = 0.00816391; SOCS3Eqc = 173.653; SOCS3EqcOE = 0.679157; SOCS3Inh = 10.408; SOCS3RNADelay = 1.06465; SOCS3RNAEqc = 1; SOCS3RNATurn = 0.00830844; SOCS3Turn = 10000; SOCS3oe = 0
STAT5ActEpoR = 38.9757; STAT5ActJAK2 = 0.0780965; STAT5Exp = 0.0745155; STAT5Imp = 0.0268889; epo_level = 1.24997e-07; init_EpoRJAK2 = 3.97622; init_SHP1 = 26.7251; init_STAT5 = 79.7535